MNXR119342: des-acyl avenacin A acylglucoside ltransferase

Reaction: D-glucose + des-methyl avenacin A-1 = des-acyl avenacin A + beta-Glucopyranosyl anthranilate
Mass and charge balanced.
EC numbers: 2.3.1

The same reaction in each source database:
- MetaCyc RXN-15390 (des-acyl avenacin A acylglucoside ltransferase): des-acyl avenacin A + anthraniloyl-O-glucopyranose => des-methyl avenacin A-1 + D-glucopyranose
- ModelSEED rxn43854 (des-acyl avenacin A acylglucoside ltransferase): 1-O-beta-D-Glucopyranosyl anthranilate + des-acyl avenacin A = D-Glucose + des-methyl avenacin A-1
